Infant birth weight and third trimester maternal plasma markers of vascular integrity: the MIREC study
Infant birth weight and third trimester maternal plasma markers of vascular integrity: the MIREC study. Premkumari Kumarathasan, et al. Biomarkers. 2016 Apr 2;21(3):257-266. PMC4841026, F5

Primary protein networks obtained through ingenuity pathway analysis (IPA) of the fold change of plasma markers in the identified sub groups versus the control group (25th–75th percentile). (A) Network 1 depicting pathways related to cardiovascular disease (<25th percentile) and (B) Network 2 depicting pathways related to inflammatory response (>75th percentile). Red: up-regulation; Green: down-regulation.

Automatic matches of the figure's words to Homo sapiens gene names (unchecked): DDB2, CREB3, TNFSF14, GPX4, TFPI2, JUN, EDNRB, ADAM9, KHSRP, NR3C1, ADCYAP1, PAK6, SLC52A1, CFH, FBRS, CTNNB1, NAA10
Automatic matches of the figure's words to Mus musculus gene names (unchecked): Ddb2, Creb3, Tnfrsf18, Tnfsf14, Gpx4, Tfpi2, Jun, Ednrb, Adam9, Khsrp, Nr3c1, Adcyap1, Pak6, Cfh, Fbrs, Ctnnb1, Naa10
